hp26695 (BioModels MODEL2404260001): Ubiquinone and other terpenoid-quinone biosynthesis
Organism: an unnamed organism
12 reactions and 8 genes.
The model assigns no subsystems; reactions are grouped by the KEGG pathway of their KEGG reaction, so a group may be only a fragment of its pathway.

1. Isochorismate synthase (ICHORS), EC 5.4.4.2, 5.4.99.6
   Chorismate -> Isochorismate  (cytosol)
   KEGG R01717

2. O-succinylbenzoate-CoA synthase (SUCBZS), EC 4.2.1.113
   2-Succinyl-6-hydroxy-2,4-cyclohexadiene-1-carboxylate -> H2O + O-Succinylbenzoate  (cytosol)
   KEGG R04031

3. O-succinylbenzoate-CoA ligase (SUCBZL), EC 6.2.1.26
   O-Succinylbenzoate + ATP C10H12N5O13P3 + CoA -> AMP + Diphosphate + O-Succinylbenzoyl-CoA + H+  (cytosol)
   KEGG R04030

4. Tyrosine transaminase (TYRTA), EC 2.6.1.1, 2.6.1.5, 2.6.1.57, 2.6.1.9
   2-Oxoglutarate + L-Tyrosine <-> 3-(4-Hydroxyphenyl)pyruvate + L-Glutamate  (cytosol)
   Genes: HP0672
   KEGG R00734

5. Chorismate pyruvate lyase (CHRPL), EC 4.1.3.40
   Chorismate -> 4-Hydroxybenzoate + Pyruvate  (cytosol)
   KEGG R01302

6. Hydroxybenzoate octaprenyltransferase (HBZOPT), EC 2.5.1.-, 2.5.1.39
   4-Hydroxybenzoate + All-trans-Octaprenyl diphosphate -> 3-Octaprenyl-4-hydroxybenzoate + Diphosphate  (cytosol)
   Genes: HP1360
   KEGG R05615

7. Octaprenyl-hydroxybenzoate decarboxylase (OPHBDC), EC 4.1.1.-
   3-Octaprenyl-4-hydroxybenzoate + H+ -> 2-Octaprenylphenol + CO2  (cytosol)
   Genes: HP0396
   KEGG R04986

8. 2-octaprenyl-6-hydroxyphenol methylase (OHPHM), EC 2.1.1.222
   2-Octaprenyl-6-hydroxyphenol + S-Adenosyl-L-methionine -> 2-Octaprenyl-6-methoxyphenol + S-Adenosyl-L-homocysteine + H+  (cytosol)
   Genes: ubiE [HP1483]
   KEGG R04988

9. Chorismate dehydratase (R10666), EC 4.2.1.151
   Chorismate -> 3-[(1-Carboxyvinyl)oxy]benzoate + H2O  (cytosol)
   Genes: mqnA [HP0778]
   KEGG R10666

10. Aminodeoxyfutalosine synthase (R10667), EC 2.5.1.120
   S-Adenosyl-L-methionine + 3-[(1-Carboxyvinyl)oxy]benzoate + H2O -> 6-Amino-6-deoxyfutalosine + H+ + Bicarbonate + L-Methionine  (cytosol)
   Genes: mqnE [HP0654]
   KEGG R10667

11. Aminodeoxyfutalosine nucleosidase (R10668), EC 3.2.2.30
   6-Amino-6-deoxyfutalosine + H2O -> De-hypoxanthine futalosine + Adenine  (cytosol)
   Genes: mtnN [HP0089]
   KEGG R10668

12. Cyclic dehypoxanthine futalosine synthase (R08588), EC 1.21.98.1
   S-Adenosyl-L-methionine + De-hypoxanthine futalosine -> Cyclic de-hypoxanthine futalosine + Deoxyadenosine + H+ + L-Methionine  (cytosol)
   Genes: mqnC [HP0656]
   KEGG R08588